PNKP
Organism: Homo sapiens
Identifier: Q96T60
Protein name: Bifunctional polynucleotide phosphatase/kinase

Regulation collected from pathway and interaction resources:
ATM (Serine-protein kinase ATM) activates PNKP [PhosphoSite, REACH, RLIMS-P, SIGNOR, SPIKE, Sparser, iPTMnet; PMID 21824916, 23042680, 23433795, 23449221, 24000320, 29807321, 32970693, 33425926, 17525332]
XRCC1 (DNA repair protein XRCC1) activates PNKP [BioGRID, HINT, HPRD, IntAct, LMPID, Lit-BM-17, SPIKE; PMID 28821613, 11163244, 17353931, 19155274, 21637298, 26496610, 15367657, 15385968, 16713569]
XRCC4 (DNA repair protein XRCC4) activates PNKP [DOMINO, HINT, HPRD, HuRI, IntAct, LMPID, Lit-BM-17, SPIKE; PMID 15385968, 17353931, 21637298, 33961781, 38225382, 32296183, 26186194, 12032095, 17145710]
PRKDC (DNA-dependent protein kinase catalytic subunit) activates PNKP [PhosphoSite, REACH, RLIMS-P, SIGNOR, Sparser, iPTMnet; PMID 21824916, 23433795, 24000320, 29807321, 32970693]
FOXP3 (Forkhead box protein P3) regulates transcription of PNKP [HTRIdb; PMID 20554955]
HIF1A (Hypoxia-inducible factor 1-alpha) regulates transcription of PNKP [HTRIdb; PMID 19828020]
Phosphorylation at Ser114 by ATM [PhosphoSite, REACH, RLIMS-P, SIGNOR, Sparser; PMID 21824916, 23042680, 23433795, 23449221, 24000320, 29807321, 32970693, 33425926]; PRKDC [PhosphoSite, REACH, SIGNOR, Sparser; PMID 21824916, 23433795, 24000320, 29807321, 32970693]
Phosphorylation at Ser126 by ATM [PhosphoSite, REACH, SIGNOR, Sparser; PMID 21824916, 23433795, 23449221, 24000320, 29807321, 32970693, 33425926]; PRKDC [PhosphoSite, REACH, RLIMS-P, SIGNOR, Sparser; PMID 21824916, 23433795, 24000320, 29807321, 32970693]
Binding partners, no direction known: KRTAP4-12 [HPRD, SPIKE; PMID 16189514, 16713569]; LIG3 [HINT, IntAct, Lit-BM-17, SPIKE; PMID 11163244, 17353931, 33961781]; MAGEA11 [HPRD, SPIKE; PMID 16189514]; MYOZ1 [HPRD, SPIKE; PMID 16189514]; POLB [HINT, Lit-BM-17; PMID 11163244, 33961781, 26186194]; SMAD5 [HPRD, SPIKE; PMID 15231748, 16189514]; TNIP1 [HuRI, IntAct; PMID 25416956, 32296183]; TRIM37 [HINT, HPRD, HuRI, IntAct, SPIKE; PMID 38225382, 16189514, 32296183, 16713569]; ZBTB14 [HuRI, IntAct; PMID 25416956, 32296183]; ZNF639 [HuRI, IntAct; PMID 25416956, 32296183]

Intercellular roles and location: intracellular